MNXR203767: reaction in the MetaNetX namespace

Reaction: GTP + kanamycin A = diphosphate + 4'-guanylylkanamycin A
Mass and charge balanced.

The same reaction in each source database:
- Rhea 83695: kanamycin A + GTP = 4'-guanylylkanamycin A + diphosphate
